Organism: Homo sapiens
Source: CollecTRI2 (part 1 of 6)
Regulator class: DNA-binding transcription factor
Content: signed links from curated resources and from text mining of abstracts (ExTRI2); counts in brackets are statements of an increase or a decrease

Activated targets (1063):
- A1CF: ExTRI2; PMID 32818382
- AANAT (aralkylamine N-acetyltransferase): ExTRI2; PMID 28604612
- ABCA1: ExTRI2 (2 up, 0 down); PMID 35805027, 35121827
- ABCC1: ExTRI2, TFactS, NTNU Curated, DoRothEA_A (8 up, 7 down); PMID 9865734, 28959281, 12647018, 22094098, 17215852, 11445853, 11238567, 35205642 and 5 more
- ABCC10 (ATP binding cassette subfamily C member 10): ExTRI2 (3 up, 0 down); PMID 15724843, 35205642
- ABCC2: ExTRI2, TFactS (2 up, 2 down); PMID 24913304, 11239498
- ABCC3: ExTRI2, TFactS (2 up, 8 down); PMID 9865734, 28910492, 31053501, 31378204, 22089114, 11239498
- ABCC4 (ATP binding cassette subfamily C member 4 (PEL blood group)): ExTRI2, TFactS (2 up, 0 down); PMID 11239498
- ABCC5: ExTRI2 (2 up, 0 down); PMID 29416681, 11239498
- ABCG5: ExTRI2; PMID 27907175
- ACE: ExTRI2; PMID 10980124
- ACER2: ExTRI2 (5 up, 0 down); PMID 29229990, 28294157
- ACHE: ExTRI2 (3 up, 0 down); PMID 25553088, 32193421
- ACP6: ExTRI2; PMID 30914657
- ACSM3: ExTRI2 (2 up, 0 down); PMID 35031699, 27878894
- ACTA1: ExTRI2 (6 up, 3 down); PMID 30535478, 25512506, 34944497, 21732354, 33706022, 32508052, 25510921
- ACTRT1: ExTRI2 (5 up, 1 down); PMID 16687402, 11756653, 18238895, 18174154, 18056705, 17584297, 22715393
- ADAM17: ExTRI2; PMID 22772468
- ADAMTS4: ExTRI2; PMID 32705171
- ADAMTS5: ExTRI2; PMID 32705171
- ADAMTSL1: GEREDB; PMID 11280795, 9918214
- ADCYAP1R1: ExTRI2, GEREDB (3 up, 0 down); PMID 10366751
- ADGRB1 (adhesion G protein-coupled receptor B1): ExTRI2, TRRUST, GEREDB, DoRothEA_A (7 up, 1 down); PMID 11875720, 20351806, 10945020, 20504876, 12074842, 9772287, 9790924, 31692031 and 6 more
- ADH5: ExTRI2; PMID 33245190
- AEN: ExTRI2 (3 up, 0 down); PMID 18264133, 20429933, 35054492, 36855954
- AGT: ExTRI2 (3 up, 0 down); PMID 9525975, 10980124, 10027414
- AHCY: ExTRI2; PMID 26328244
- AHR: ExTRI2 (4 up, 1 down); PMID 25878193, 15843497, 28886471, 25398514
- AIF1: ExTRI2; PMID 32718090
- AIFM1: ExTRI2, SIGNOR (8 up, 0 down); PMID 23506862, 16729031, 25647692, 18418217, 12135761
- AIFM2: ExTRI2, HTRI, TFactS, SIGNOR, DoRothEA_A (7 up, 0 down); PMID 15273740, 12135761, 35501464, 37140233, 16186796
- AJUBA: ExTRI2; PMID 36931700
- AK1: ExTRI2; PMID 10557075
- AKR1B10: ExTRI2, NTNU Curated (2 up, 0 down); PMID 19236911, 24140838, 34027794, 23689354
- AKR1E2: ExTRI2; PMID 28716051
- AKT3: ExTRI2; PMID 37130837, 22262409
- ALDH18A1: ExTRI2; PMID 18401542
- ALDH1A3: ExTRI2, DoRothEA_A; PMID 27110126
- ALDH1L1: ExTRI2 (2 up, 0 down); PMID 16014005
- ALDH3B1: ExTRI2 (3 up, 0 down); PMID 14986171
- ALDH4A1: ExTRI2, NTNU Curated (2 up, 0 down); PMID 14986171, 24090840
- ALDOA: ExTRI2; PMID 29084207
- ALKBH2: ExTRI2, TRRUST (2 up, 0 down); PMID 20661249, 23258843
- ALKBH5: ExTRI2 (2 up, 0 down); PMID 35530319, 32429928
- ALOX12B: ExTRI2; PMID 30258081
- ALOX15B: ExTRI2 (3 up, 0 down); PMID 36801644, 35344833
- ALOX5: ExTRI2, TRRUST, DoRothEA_A (6 up, 0 down); PMID 17018618, 26070487, 30258081
- ANG: ExTRI2; PMID 15015569, 29105754
- ANK1: ExTRI2 (2 up, 0 down); PMID 27054339
- ANKRD11: ExTRI2, SIGNOR (3 up, 0 down); PMID 18840648, 22855598, 21986947
- ANKRD2: ExTRI2; PMID 25677450, 22016770
- ANXA1: ExTRI2, NTNU Curated (4 up, 0 down); PMID 18541673, 16917513, 18438429, 23660133, 28101240
- ANXA2: ExTRI2 (6 up, 2 down); PMID 15152939, 16331566, 18008140, 8089154, 18814959, 12907638
- ANXA4: ExTRI2, HTRI, NTNU Curated (6 up, 0 down); PMID 21348943, 33125094
- ANXA5: ExTRI2; PMID 32892028
- APAF1: ExTRI2, TRRUST, TFactS, NTNU Curated, DoRothEA_A (37 up, 3 down); PMID 11896574, 15972851, 11389439, 18951482, 17043642, 11559530, 11591730, 12569576 and 34 more
- APC: ExTRI2, NTNU Curated (8 up, 0 down); PMID 11279192, 9388195, 36681079, 11389840
- APCS: ExTRI2, TRRUST, TFactS, DoRothEA_A (6 up, 1 down); PMID 15378026, 23165210
- APEX1: ExTRI2, HTRI, TFactS, NTNU Curated (8 up, 10 down); PMID 18208837, 26773055, 31023490, 19492297, 22688662, 21605570, 23846616, 17599061 and 3 more
- APH1A: ExTRI2; PMID 17276981
- APLP1: ExTRI2, NTNU Curated (2 up, 0 down); PMID 17533371
- APOBEC3D: ExTRI2; PMID 38069117
- APOBEC3H: ExTRI2; PMID 28232385, 26081755
- APOD: ExTRI2; PMID 19001418
- APOE: ExTRI2; PMID 34681730
- AQP3: ExTRI2, TRRUST, TFactS, NTNU Curated; PMID 11231003, 28526298, 24280180
- AQP9: ExTRI2; PMID 24280180
- AREG: ExTRI2, NTNU Curated (4 up, 0 down); PMID 24379358, 28351301, 33941851, 24762440
- ARID3A: ExTRI2, GEREDB, DoRothEA_A (5 up, 0 down); PMID 12136662, 26519881, 22172947, 12692263
- ARIH2: ExTRI2 (2 up, 0 down); PMID 27935098
- ARL6IP4: ExTRI2; PMID 35177982
- ASS1 (argininosuccinate synthase 1): ExTRI2; PMID 35192933
- ATF3 (activating transcription factor 3): ExTRI2, HTRI, TRRUST, DoRothEA_A (21 up, 4 down); PMID 12372430, 21394211, 21927023, 17108111, 18313712, 17599613, 16709241, 25149542 and 13 more
- ATG13: ExTRI2; PMID 21475306
- ATG2B: ExTRI2 (2 up, 0 down); PMID 34593902
- ATM: ExTRI2 (8 up, 5 down); PMID 18223686, 12975577, 16849534, 15097860, 25125259, 19095450, 34944094, 15539948 and 12 more
- ATP7A: ExTRI2; PMID 25801007
- AVP: GEREDB; PMID 16133124
- B4GALT5: ExTRI2; PMID 18211920
- BAG5: ExTRI2 (2 up, 0 down); PMID 33085644
- BAK1: ExTRI2, TFactS, GEREDB, DoRothEA_A (49 up, 5 down); PMID 10741712, 15105295, 15033822, 28814964, 19794957, 21233848, 18519674, 10352342 and 52 more
- BAX: ExTRI2, HTRI, TRRUST, TFactS, GOA, SIGNOR, NTNU Curated, DoRothEA_A (699 up, 69 down); PMID 11756653, 11104574, 10101800, 10566557, 15851483, 17280505, 17693666, 18172861 and 928 more
- BBC3: ExTRI2, HTRI, TRRUST, TFactS, GOA, SIGNOR, NTNU Curated, DoRothEA_A (388 up, 33 down); PMID 11756653, 17280505, 11572983, 15988033, 18755897, 22763818, 11463391, 16151013 and 505 more
- BBS9: ExTRI2; PMID 35172133
- BCL2A1: ExTRI2 (2 up, 0 down); PMID 24867259, 16700662
- BCL2L11: ExTRI2, GEREDB (18 up, 9 down); PMID 19427386, 20124456, 24556689, 22430213, 30261716, 32456284, 27164076, 34117218 and 18 more
- BCL2L12: ExTRI2; PMID 20837658
- BCL2L14: ExTRI2, DoRothEA_A (4 up, 0 down); PMID 33468997, 15958553
- BCL6: ExTRI2, GEREDB, DoRothEA_A (3 up, 3 down); PMID 19427386, 16249378, 24878528, 21810232, 30318011, 22378194, 30409904, 15577913
- BDKRB2: ExTRI2, TRRUST, DoRothEA_A (3 up, 0 down); PMID 15632413, 23152407
- BDNF (brain derived neurotrophic factor): ExTRI2 (3 up, 0 down); PMID 31939089, 34209215
- BECN1: ExTRI2 (7 up, 3 down); PMID 27118659, 37354609, 34019917, 25198662, 22676643, 31776983, 21274377, 19646415 and 4 more
- BGLAP (bone gamma-carboxyglutamate protein): ExTRI2, TRRUST, GEREDB (3 up, 0 down); PMID 21964930, 8280378
- BHLHE40: ExTRI2, NTNU Curated (3 up, 0 down); PMID 18556654, 29085469, 26468276, 32577154
- BID: ExTRI2, SIGNOR, DoRothEA_A (16 up, 2 down); PMID 16151013, 29620268, 27584794, 21427355, 12402042, 12972501, 29368980, 28691888 and 13 more
- BIK: ExTRI2, NTNU Curated (13 up, 1 down); PMID 17047080, 11971188, 11313989, 36565718, 26540407, 19641504, 11884414, 31703394
- BIRC3: ExTRI2; PMID 17982676, 30431128, 17039268
- BLNK: ExTRI2 (2 up, 0 down); PMID 34681730, 19018766, 29842899
- BLTP3A: TRRUST; PMID 18220474
- BMP7: ExTRI2, GEREDB (3 up, 2 down); PMID 15994055, 17909016, 32901874, 28731124, 20038543
- BNIP3 (BCL2 interacting protein 3): ExTRI2, NTNU Curated (7 up, 9 down); PMID 11550088, 21792176, 20368736, 22159450, 28981157, 16765911, 22044588, 16322756 and 3 more
- BNIP3L: ExTRI2, GEREDB, DoRothEA_A (9 up, 0 down); PMID 15607964, 26517689, 22159450, 28417340, 21709442, 11727925, 17039268
- BOK: ExTRI2 (2 up, 0 down); PMID 15102863, 19713465, 18712736
- BRS3: ExTRI2; PMID 22504941
- BTG2: ExTRI2, TRRUST, NTNU Curated, DoRothEA_A (27 up, 4 down); PMID 16581545, 15741235, 19031424, 19551855, 10321740, 21394211, 24778235, 28580901 and 35 more
- BTG3: ExTRI2, TRRUST, NTNU Curated, DoRothEA_A; PMID 18590053, 17690688, 25569101, 22020331, 33311481, 23533280
- BTG4: ExTRI2; PMID 32093041
- BTK (Bruton tyrosine kinase): ExTRI2; PMID 27630139
- BUB1B: ExTRI2, GEREDB, NTNU Curated (3 up, 2 down); PMID 15870277, 19550118, 24156017, 22886373
- C10orf90: ExTRI2; PMID 20843368
- C1QBP: ExTRI2; PMID 34697746, 23268996
- CADPS2: ExTRI2; PMID 23482763
- CALD1: ExTRI2, GEREDB (2 up, 0 down); PMID 19349302, 20733006
- CAMK2A: ExTRI2; PMID 28076846
- CASP1: ExTRI2, HTRI, TRRUST, TFactS, IntAct, DoRothEA_A (18 up, 2 down); PMID 11278253, 23236067, 21943362, 16135520, 12459463, 28212736, 20471942, 19382257 and 4 more
- CASP10: ExTRI2, HTRI, DoRothEA_A (5 up, 0 down); PMID 14688482, 20351806, 32661168
- CASP2: ExTRI2 (9 up, 6 down); PMID 18418048, 25301067, 16777994, 16434054, 17637755, 15640352, 15983031, 21078189 and 2 more
- CASP3: ExTRI2, TRRUST, GEREDB, DoRothEA_A (61 up, 13 down); PMID 21859835, 17363498, 15578696, 31806011, 17276981, 35881289, 35780066, 32460597 and 76 more
- CASP5: ExTRI2; PMID 20418912
- CASP6: ExTRI2, GEREDB, DoRothEA_A (9 up, 0 down); PMID 16391794, 16518869, 18064040, 19897582, 12089322, 24070868
- CASP7: ExTRI2, TFactS (7 up, 0 down); PMID 16918502, 21484410, 18064040, 12821135, 24765160, 23470959, 19605487
- CASP8: ExTRI2, GEREDB, NTNU Curated (16 up, 0 down); PMID 20393600, 12748179, 17637740, 17290218, 11526513, 16697107, 22548738, 37468508 and 11 more
- CASP9 (caspase 9): ExTRI2 (17 up, 5 down); PMID 21393351, 16514420, 12479364, 28048945, 27601937, 25623760, 23255126, 11410874 and 14 more
- CAT (catalase): ExTRI2, NTNU Curated (16 up, 5 down); PMID 18487368, 33731308, 8414502, 7847818, 11313915, 31039479, 3004941, 32504383 and 15 more
- CAV1 (caveolin 1): ExTRI2, TRRUST, TFactS, GEREDB, NTNU Curated, DoRothEA_A (14 up, 2 down); PMID 10684646, 20610713, 11076533, 26337278, 20182617, 19302216, 37642665, 23114650 and 5 more
- CBL: ExTRI2; PMID 27927016
- CCDC3: ExTRI2; PMID 36396725
- CCDC85B: ExTRI2; PMID 17873903
- CCL2: ExTRI2, CytReg (11 up, 7 down); PMID 20406462, 22804246, 25492482, 31604115, 37602328, 27530326, 29786075, 17786042 and 4 more
- CCL4: ExTRI2 (5 up, 0 down); PMID 36775894
- CCN1: GEREDB; PMID 19180570
- CCN2: ExTRI2, NTNU Curated (6 up, 3 down); PMID 20697347, 21747166, 28289072, 25480384, 23872073, 30032308, 23108411, 31284746 and 1 more
- CCN3: ExTRI2, HTRI, NTNU Curated (5 up, 0 down); PMID 18418052
- CCN5: ExTRI2, NTNU Curated (5 up, 1 down); PMID 18559502, 22487979, 17383817
- CCNA1: ExTRI2, TRRUST, TFactS, GEREDB, DoRothEA_A (8 up, 4 down); PMID 17530187, 15456866, 19183379, 16799873, 24010301
- CCND2: ExTRI2; PMID 22848417, 27559130
- CCNG1: ExTRI2, TFactS, SIGNOR, DoRothEA_A (23 up, 0 down); PMID 9688532, 7957050, 11761456, 25301067, 14581561, 18632610, 12168779, 9309129 and 34 more
- CCNK: ExTRI2, HTRI, DoRothEA_A; PMID 11988847
- CD4: ExTRI2; PMID 23373237
- CD58: ExTRI2, GEREDB (4 up, 0 down); PMID 12553064, 11812190
- CD59: ExTRI2 (6 up, 0 down); PMID 16489052, 24204028, 11812190, 12553064
- CD80: ExTRI2 (3 up, 0 down); PMID 33868791, 36482233
- CD82: ExTRI2, HTRI, TRRUST, DoRothEA_A (17 up, 4 down); PMID 9736732, 19666408, 27166155, 10913345, 12527206, 12806379, 11212267, 37046723 and 6 more
- CD8A: ExTRI2 (2 up, 1 down); PMID 23373237, 31995625, 34349241
- CDCA2: ExTRI2 (2 up, 0 down); PMID 35694386
- CDH1: ExTRI2, NTNU Curated (24 up, 25 down); PMID 21478913, 15383401, 20332115, 9463572, 20972462, 29371630, 32733026, 21454711 and 38 more
- CDH11: ExTRI2; PMID 28570276
- CDH6: ExTRI2; PMID 27563818
- CDIP1: ExTRI2; PMID 17599062, 22549949
- CDK5: ExTRI2; PMID 24341977
- CDK5R1: ExTRI2 (2 up, 0 down); PMID 24341977, 17117479
- CDK5R2: ExTRI2; PMID 24341977
- CDK9: ExTRI2; PMID 16741955
- CDKN1A (cyclin dependent kinase inhibitor 1A): ExTRI2, HTRI, TRRUST, TFactS, GOA, SIGNOR, NTNU Curated, DoRothEA_A (2354 up, 330 down); PMID 17878219, 16540664, 17404570, 18419600, 12609999, 14612423, 10101800, 10327058 and 3001 more
- CDKN1B: ExTRI2, TRRUST, GEREDB, DoRothEA_A (22 up, 5 down); PMID 15988033, 33598459, 36042225, 21639915, 26056802, 11240661, 26540407, 16497271 and 22 more
- CDKN1C: ExTRI2 (4 up, 0 down); PMID 12917625, 25195859, 30487319, 28404905, 7729684, 21455577
- CDKN2A: ExTRI2, NTNU Curated (32 up, 34 down); PMID 19240179, 21447739, 9774662, 11559812, 30728349, 14960324, 32025000, 12447702 and 70 more
- CDKN2C: ExTRI2 (2 up, 0 down); PMID 3002749, 21128241, 28082445, 21935352
- CDKN3: ExTRI2 (10 up, 0 down); PMID 17030616, 21685936, 22427654, 24037342, 15107488, 9052469, 38130926, 12519780 and 8 more
- CEBPA: ExTRI2 (3 up, 0 down); PMID 15572670, 26408402, 15944395
- CELF6: ExTRI2; PMID 37452042
- CEMIP: ExTRI2; PMID 34966410
- CENPN: ExTRI2; PMID 33987018
- CERS5: ExTRI2; PMID 30059758
- CERS6: ExTRI2 (7 up, 0 down); PMID 27302066, 26783755, 23519469
- CES2: ExTRI2, NTNU Curated (6 up, 0 down); PMID 16963839, 29651325, 23373735, 32961616
- CFLAR: ExTRI2 (7 up, 4 down); PMID 25602147, 11313989, 27927016, 15832422, 19798106, 12782583, 15254777, 19741726 and 1 more
- CGB5: ExTRI2; PMID 22032922
- CGB7: ExTRI2, NTNU Curated (6 up, 0 down); PMID 22032922, 32767150
- CHEK2: ExTRI2, TRRUST, NTNU Curated, DoRothEA_A (6 up, 12 down); PMID 10531348, 15044452, 26384566, 17118344, 11158294, 11948492, 15940255, 23383195 and 12 more
- CHKA: ExTRI2, NTNU Curated; PMID 10094833, 16574813
- CHMP2A: ExTRI2; PMID 10365913
- CHMP4C: ExTRI2, GEREDB, DoRothEA_A; PMID 19302216, 20182617
- CHP1: ExTRI2 (5 up, 0 down); PMID 9627114, 9781666, 10415858
- CHRNB2: ExTRI2; PMID 34745226
- CIRBP: ExTRI2; PMID 36061308
- CKAP2: ExTRI2 (2 up, 0 down); PMID 34216644, 16061649
- CKM: ExTRI2, TRRUST, TFactS, DoRothEA_A (11 up, 0 down); PMID 8389468, 12760745, 9571041, 9690516, 9464547, 9136900
- CLCA2: ExTRI2 (7 up, 0 down); PMID 22990203, 22431922, 24386311, 26930581
- CLDN2: ExTRI2; PMID 31534052
- CLDN7: ExTRI2 (2 up, 0 down); PMID 32992138, 33099121
- CLIC4: ExTRI2 (3 up, 1 down); PMID 11997498, 33014825, 20351806, 17200346, 32667519, 17443730, 16358817, 15695400 and 1 more
- CLIP1 (CAP-Gly domain containing linker protein 1): GEREDB; PMID 17393088
- CLP1 (cleavage factor polyribonucleotide kinase subunit 1): ExTRI2; PMID 7898934
- CLTB: ExTRI2; PMID 22027695
- CLU: ExTRI2, GEREDB (4 up, 3 down); PMID 15802022, 14508108, 15713890, 9615738, 21240462
- CMBL: ExTRI2; PMID 37967006
- COL11A2: ExTRI2 (4 up, 1 down); PMID 32560563, 26384650, 11296482, 27760664, 25827071, 26530780, 21418558, 21859835 and 1 more
- COL17A1: ExTRI2; PMID 28915553
- COL18A1: ExTRI2, NTNU Curated, DoRothEA_A (4 up, 1 down); PMID 15958553, 18549324, 23497256, 27389279
- COL1A1: ExTRI2; PMID 28777372, 38051266
- COL2A1: GEREDB; PMID 17003465, 16917063
- COL4A1: ExTRI2 (4 up, 0 down); PMID 22253229, 32565804
- COL4A3: ExTRI2, GEREDB (2 up, 0 down); PMID 18549324
- COP1: ExTRI2, DoRothEA_A (3 up, 0 down); PMID 15103385, 21135113, 15919663, 18997816, 26673821
- COPS5: ExTRI2 (2 up, 0 down); PMID 35971329, 32390003
- COQ8A: ExTRI2; PMID 37402867, 11888884
- COX8A: ExTRI2; PMID 12714696
- CPOX: ExTRI2; PMID 15750621
- CREB5: ExTRI2; PMID 30100398
- CROT: ExTRI2 (3 up, 0 down); PMID 37307919, 36195266
- CRYAB: ExTRI2, TRRUST, SIGNOR (16 up, 0 down); PMID 21556774, 24859470, 19799611, 19777343, 23471649
- CRYGA: ExTRI2; PMID 25336329
- CRYZ: ExTRI2; PMID 22028823, 19349281
- CSF1: ExTRI2 (3 up, 2 down); PMID 24019961, 37676642, 3779272, 31940491, 9470814
- CSF2: ExTRI2; PMID 9389710
- CSNK1D: ExTRI2; PMID 11103931, 16027726
- CST3: ExTRI2 (3 up, 0 down); PMID 26757339
- CST5: ExTRI2 (5 up, 0 down); PMID 26158294
- CTSD: ExTRI2, TRRUST, SIGNOR, DoRothEA_A (8 up, 0 down); PMID 10029407, 11865007, 12032289, 8518412, 14767531, 24699144, 21148553
- CTSL: ExTRI2 (6 up, 6 down); PMID 34253647, 20536385, 30732622, 19059678, 26757339
- CUL3 (cullin 3): ExTRI2; PMID 22378194, 33898425
- CUL7: ExTRI2; PMID 17586686
- CX3CL1: ExTRI2, TFactS, CytReg, DoRothEA_A (4 up, 1 down); PMID 10919640, 11781291
- CXADR: ExTRI2, GEREDB (3 up, 2 down); PMID 10839262, 19363469, 26745067, 15132776
- CXCL11: ExTRI2; PMID 30181917
- CXCL14: ExTRI2; PMID 30181917
- CXCL8: ExTRI2, TFactS, GEREDB, NTNU Curated (10 up, 7 down); PMID 11781291, 15945132, 22114072, 30947287, 11844810, 28691365, 35159215, 23555186 and 7 more
- CYCS: ExTRI2 (7 up, 0 down); PMID 21479403, 18656338, 37002613, 12479364, 28048945, 28423703, 17116745, 35731536 and 2 more
- CYFIP2: ExTRI2, TRRUST (4 up, 1 down); PMID 15856024, 17245118, 25961455, 28454373, 21252116
- CYP1A1: ExTRI2, GEREDB (8 up, 4 down); PMID 8389669, 24736433, 29471073, 26318107, 25398514, 25995008, 30215795, 28245756 and 1 more
- CYP1B1: ExTRI2 (2 up, 3 down); PMID 24736433, 16258175
- CYP21A2: ExTRI2; PMID 23054612, 26358154
- CYP24A1: ExTRI2, DoRothEA_A (2 up, 0 down); PMID 23054612, 31326626
- CYP2A6: ExTRI2; PMID 26343999
- CYP2B6: ExTRI2 (3 up, 0 down); PMID 28910492, 23054612
- CYP2S1: ExTRI2 (2 up, 0 down); PMID 27609465
- CYP3A4: ExTRI2, NTNU Curated (7 up, 2 down); PMID 23536728, 23054612, 24788541, 26967735, 19110543, 24603336
- CYP3A43: ExTRI2; PMID 23054612
- CYP3A5: ExTRI2; PMID 23054612
- CYP3A7: ExTRI2; PMID 23054612
- CYP4F11: ExTRI2; PMID 23054612
- CYP4F12: ExTRI2; PMID 23054612
- CYP4F2: ExTRI2; PMID 23054612
- CYP4F3: ExTRI2 (2 up, 0 down); PMID 23054612, 28886471, 28888119
- DAB2IP: ExTRI2; PMID 28667123, 25466287
- DAPK1: ExTRI2 (8 up, 1 down); PMID 15608685, 20943371, 16697107, 31294899, 24217921, 27556514, 17945286, 16642478 and 2 more
- DAPK2: ExTRI2; PMID 28978663
- DAXX: ExTRI2; PMID 25659035
- DCC: TFactS, DoRothEA_A; PMID 15843459
- DCK: ExTRI2; PMID 17065086
- DCN: ExTRI2; PMID 36929160
- DCTN6: ExTRI2 (39 up, 11 down); PMID 30145226, 30393128, 17604627, 22843228, 18850315, 30883017, 30651826, 34175723 and 43 more
- DDB1: ExTRI2, TRRUST, DoRothEA_A (3 up, 1 down); PMID 16357511, 19382146, 14644313
- DDB2: ExTRI2, TRRUST, TFactS, GEREDB, DoRothEA_A (29 up, 3 down); PMID 16357511, 12771027, 12967652, 15856024, 15927209, 22336944, 12509284, 22056305 and 33 more
- DDIT3: ExTRI2, GEREDB, NTNU Curated (14 up, 4 down); PMID 8892753, 16917513, 23670255, 18313712, 38017236, 15316935, 35053130, 10510472 and 8 more
- DDIT4: ExTRI2, GEREDB, DoRothEA_A (7 up, 2 down); PMID 19210572, 34907345, 35792445, 22629318, 27335637, 20647331, 17307335, 24366874 and 3 more
- DDR1: ExTRI2, NTNU Curated, DoRothEA_A (4 up, 0 down); PMID 21398698, 32492656, 23314357, 12628922
- DDX3X: ExTRI2, NTNU Curated (11 up, 2 down); PMID 23584477, 31172579, 24180280, 34954155, 21325288
- DGCR8: ExTRI2; PMID 24449888
- DHRS2: ExTRI2; PMID 20547751, 29632240
- DHRS3: ExTRI2, NTNU Curated (5 up, 0 down); PMID 20543567, 21659514
- DIABLO: ExTRI2; PMID 22052903, 16540663, 16617145
- DIAPH1: ExTRI2; PMID 30733838
- DICER1: ExTRI2 (2 up, 0 down); PMID 24220032, 28729028, 26081755
- DIRAS3: ExTRI2; PMID 33038921
- DKK1 (dickkopf Wnt signaling pathway inhibitor 1): ExTRI2, TRRUST, TFactS, GOA, GEREDB, DoRothEA_A (13 up, 1 down); PMID 15229249, 10777218, 16888633, 27586146, 29458569, 11840333, 24586866, 36094276 and 1 more
- DKK3: ExTRI2; PMID 22616991, 20729811, 30181180
- DLG2: ExTRI2; PMID 35217496
- DMPK: ExTRI2 (3 up, 0 down); PMID 31480541
- DMRT1: ExTRI2; PMID 23633457
- DNM1: ExTRI2; PMID 31043431
- DNM1L: ExTRI2 (3 up, 1 down); PMID 20062521, 28659272, 15809295, 36765703
- DPYSL4: ExTRI2 (5 up, 0 down); PMID 20499313, 30061407, 6550649
- DRAM1: ExTRI2 (34 up, 3 down); PMID 31776983, 17397945, 23658518, 23696801, 22548738, 30013633, 19706754, 16839881 and 37 more
- DRAXIN: ExTRI2 (2 up, 0 down); PMID 30096294
- DSC3 (desmocollin 3): ExTRI2 (5 up, 1 down); PMID 21364582, 22941060, 12789271, 29085461
- DUSP1: ExTRI2, HTRI, TRRUST, TFactS, DoRothEA_A (12 up, 1 down); PMID 15611668, 12890671, 18403641, 20196119, 23149933, 26404854, 15574883
- DUSP11: ExTRI2, HTRI, DoRothEA_A (2 up, 0 down); PMID 19120688
- DUSP12: ExTRI2; PMID 20220132
- DUSP2: ExTRI2 (3 up, 0 down); PMID 12673251, 16288922
- DUSP4: ExTRI2, NTNU Curated (9 up, 1 down); PMID 16778175, 31526568, 32505357, 24162189
- DUSP5: ExTRI2, HTRI, GEREDB, DoRothEA_A (7 up, 0 down); PMID 12944906, 19578757, 18313712, 25401416
- DUSP6: ExTRI2 (4 up, 0 down); PMID 23108049, 35008945
- DUSP7: ExTRI2; PMID 24162189
- DUX4: ExTRI2 (4 up, 0 down); PMID 34267371, 36843839, 21446026
- DYRK2: ExTRI2; PMID 37776195, 37922313
- E2F4: GEREDB; PMID 10619603
- E2F7: ExTRI2, TRRUST, DoRothEA_A (5 up, 1 down); PMID 22802528, 23966881, 23054209, 22802529, 26081755
- EDA: ExTRI2; PMID 20501644
- EDA2R: ExTRI2 (4 up, 0 down); PMID 19543321, 20434500, 20501644, 31237816, 23800698, 31829409
- EDN1: ExTRI2, NTNU Curated (3 up, 0 down); PMID 20947822, 24136229, 21935352
- EEF1A1: GEREDB, DoRothEA_A; PMID 9269753
- EEF1A2: ExTRI2; PMID 9269753
- EEF1E1: ExTRI2; PMID 16849534
- EFNB1: ExTRI2; PMID 11225849
- EFS: ExTRI2; PMID 29494964
- EGFR: ExTRI2, TRRUST, TFactS, SIGNOR, GEREDB, NTNU Curated, DoRothEA_A (41 up, 26 down); PMID 10029407, 8152794, 20190820, 18359760, 19597475, 18391986, 8887630, 11546792 and 32 more
- EGR1 (early growth response 1): ExTRI2, TRRUST, TFactS, GOA, NTNU Curated, DoRothEA_A (7 up, 9 down); PMID 16990849, 15548700, 20190820, 23382585, 16213502, 29891592, 21366897, 25909168 and 7 more
- EGR2: ExTRI2, GEREDB (2 up, 0 down); PMID 21042708
- EHHADH: ExTRI2 (3 up, 0 down); PMID 37313808
- EI24: ExTRI2, TFactS, GEREDB, DoRothEA_A (8 up, 1 down); PMID 20731388, 10965130, 31097220, 30784913, 10594026, 16212649, 14555708, 26342551 and 10 more
- EIF2A (eukaryotic translation initiation factor 2A): ExTRI2; PMID 24874742, 27568863
- EIF2AK2: ExTRI2 (3 up, 0 down); PMID 19416861, 37602328, 25653431, 21597279, 19838063
- EIF2AK3: ExTRI2; PMID 27109893, 30760707
- ELAVL1: ExTRI2; PMID 30787392
- ELK1: ExTRI2; PMID 24867259
- ELL3: ExTRI2 (2 up, 0 down); PMID 30654843
- ELP5: ExTRI2; PMID 16850183
- ENOX1: ExTRI2; PMID 27907175
- EPB41L5: ExTRI2; PMID 27617643
- EPHA2: ExTRI2, TRRUST, TFactS, DoRothEA_A (7 up, 1 down); PMID 11641774, 21394211, 17050670, 33322916, 16969087, 16888633, 23518503, 14614330
- EPN3: ExTRI2 (2 up, 0 down); PMID 28152424, 27545311
- EREG: ExTRI2 (3 up, 0 down); PMID 19351845, 25876901, 34902987, 26254280
- ERVFRD-1: ExTRI2; PMID 24361490
- ESCO2: ExTRI2; PMID 20922462
- ETNK2: ExTRI2; PMID 33531692
- ETV6: ExTRI2 (2 up, 0 down); PMID 37339484, 36711871
- ETV7: ExTRI2; PMID 25401416
- EWSR1: ExTRI2; PMID 32085439, 24974828
- F11R (F11 receptor): ExTRI2; PMID 30834573
- F3: ExTRI2; PMID 29703472, 21404058, 29891592
- FADD: ExTRI2; PMID 11896437
- FANCC: HTRI, GEREDB, DoRothEA_A; PMID 9063748
- FAP: ExTRI2; PMID 33706022, 37614665
- FAS: ExTRI2, TRRUST, TFactS, SIGNOR, NTNU Curated, DoRothEA_A (187 up, 15 down); PMID 10101800, 11313989, 16317104, 9841917, 12788915, 12447615, 12944915, 12963547 and 167 more
- FASLG: ExTRI2, SIGNOR, GEREDB (19 up, 5 down); PMID 9841917, 9889415, 20393600, 17196791, 21319196, 17505842, 25225287, 29599323 and 12 more
- FBXL20: ExTRI2 (3 up, 1 down); PMID 25593308, 34731788
- FBXW7: ExTRI2, GEREDB (9 up, 4 down); PMID 12824889, 19366810, 24899581, 27486687, 19963109, 24053468, 31346036, 22986743 and 5 more
- FCGR3A: ExTRI2; PMID 31447857
- FDFT1: ExTRI2; PMID 26469958
- FDPS: ExTRI2 (2 up, 0 down); PMID 30216637, 26469958
- FDXR: ExTRI2, TRRUST, TFactS, DoRothEA_A (11 up, 1 down); PMID 12370809, 7207756, 16888633, 11590433, 37152486, 16675948, 16528528, 14614330 and 1 more
- FEN1: ExTRI2, NTNU Curated; PMID 16103874, 23670255, 30316293
- FGFR4 (fibroblast growth factor receptor 4): ExTRI2; PMID 35117296
- FHIT: ExTRI2 (3 up, 1 down); PMID 30614034, 12771997, 10493985, 15798093
- FHL2: ExTRI2, GEREDB (3 up, 0 down); PMID 11062252, 25121502, 33322916, 12145280, 12067710, 16652157, 18252802
- FHOD1: ExTRI2; PMID 34115237
- FIP1L1: ExTRI2; PMID 33403789
- FKBP15 (FKBP prolyl isomerase family member 15): ExTRI2; PMID 8590632, 10972991, 9707505
- FLI1: ExTRI2; PMID 24974828
- FLOT2: ExTRI2; PMID 18296650
- FLT1: ExTRI2, TRRUST, NTNU Curated, DoRothEA_A (9 up, 1 down); PMID 16432214, 1724219, 20080630, 23518503, 17242190, 20422012, 23716179, 27743086
- FLT3LG: ExTRI2; PMID 22937789
- FNBP4: ExTRI2, GEREDB; PMID 10510470, 10744724
- FNTA: SIGNOR (2 up, 0 down); PMID 26469958
- FNTB: SIGNOR (2 up, 0 down); PMID 26469958
- FOLH1: ExTRI2; PMID 30400059
- FOSL1: ExTRI2, NTNU Curated (2 up, 3 down); PMID 22198213, 37971884, 10380890, 9661907
- FOXC2: ExTRI2; PMID 31367258
- FOXF1: ExTRI2 (4 up, 1 down); PMID 24186199, 21964066, 23103611
- FOXO1: ExTRI2, GEREDB (3 up, 3 down); PMID 20124456, 28814964, 28927457, 36585988, 28483946, 23255113, 36771230, 33718673
- FOXO3: ExTRI2, TRRUST, GEREDB (6 up, 6 down); PMID 19299143, 20564353, 21423206, 28927457, 24806432, 15383658, 37702694, 24864229 and 5 more
- FOXP3: ExTRI2, GEREDB (8 up, 2 down); PMID 20075077, 27238838, 26781862, 21362334, 37931392, 33057635
- FRZB: ExTRI2; PMID 15090324, 23873310
- FTH1: ExTRI2, GEREDB; PMID 18372207, 23817466, 26560363
- FUCA1: ExTRI2 (7 up, 0 down); PMID 26998741, 32212809, 27315169, 36046653, 28731163, 28440416
- FUT4: ExTRI2; PMID 17417795
- FUT8: ExTRI2 (2 up, 0 down); PMID 36692036, 29975776
- FXN: ExTRI2, NTNU Curated (8 up, 0 down); PMID 22862424, 25158131, 31159174
- FXYD3: ExTRI2; PMID 12907638
- FYN: ExTRI2; PMID 34315513
- G6PC1: ExTRI2 (2 up, 3 down); PMID 24280180, 25009184, 29941676, 30400061
- G6PD: ExTRI2 (4 up, 3 down); PMID 21336310, 24359630, 21467295, 34418970, 38093197, 28542136, 32071557, 36977688
- GADD45A: ExTRI2, TRRUST, TFactS, SIGNOR, NTNU Curated, DoRothEA_A (180 up, 14 down); PMID 10566557, 17344317, 18350249, 10327059, 12007564, 15031557, 16581545, 18225552 and 254 more
- GADD45B: ExTRI2 (9 up, 0 down); PMID 19946333, 20508917, 27852859, 17591973, 22678405, 37662480, 15509538, 23110778 and 4 more
- GADD45G: ExTRI2, DoRothEA_A; PMID 30072642
- GAMT: ExTRI2 (4 up, 0 down); PMID 19917247, 20404548, 19917243, 10321740, 24137726
- GAP43: ExTRI2 (4 up, 0 down); PMID 24607903, 23392172, 32323205
- GAS7: ExTRI2; PMID 29706651
- GATAD2B: ExTRI2; PMID 3513022
- GBP1 (guanylate binding protein 1): ExTRI2, NTNU Curated; PMID 23727578
- GBP2: ExTRI2, NTNU Curated (4 up, 0 down); PMID 19003964
- GCLC: ExTRI2; PMID 21867723, 34205698, 28025407, 30562542, 11239498
- GDE1: ExTRI2 (4 up, 0 down); PMID 24336073, 23380758, 24798859, 21400525, 30968427, 31163195, 21616186

Regulator: TP53 (tumor protein p53)
